Possible Homo sapiens genes, matched automatically to the figure's text: MAVS, IRF3, IFNAR1, IRF9, IFNAR2, IRF1, NLRP3, CASP1, GSDMD, CASP6, ZBP1, RIPK3, RIPK1, CASP8, CASP7, CASP3, FADD, MLKL
Possible Mus musculus genes, matched automatically to the figure's text: Mavs, Irf3, Ifnar1, Irf9, Ifnar2, Irf1, Nlrp3, Casp1, Gsdmd, Casp6, Zbp1, Ripk3, Ripk1, Casp8, Casp7, Casp3, Fadd, Mlkl

Caption: ZBP1 can be induced by type I interferons (IFNs) and induce PANoptosis in macrophages.Influenza virus (IAV) infection can be sensed by RIG-I, which will upregulate the expression of type I IFNs. The activated type I IFN signaling pathway can induce IRF1 expression, which acts as a transcription factor to control the expression of ZBP1. Influenza virus-produced Z-RNA can be sensed by ZBP1 in the nucleus and cytosol to induce the activation of PANoptosis.
Paper: The regulation of the ZBP1-NLRP3 inflammasome and its implications in pyroptosis, apoptosis, and necroptosis (PANoptosis). Min Zheng, et al. Immunol Rev. ;297(1):26-38. PMC7811275, F3
Pathway figure: Regulation of the ZBP1-NLRP3 inflammasome and its implications in pyroptosis, apoptosis, and necroptosis (PANoptosis)
